MIBiG BGC0002547: youssoufene A1, youssoufene B1, youssoufene B2, youssoufene B3 and 1 more

Organism: Streptomyces youssoufiensis (NCBI taxon 654447)
Biosynthetic class: PKS
Locus: MN844187.1, positions 1-20186. Evidence linking the locus to the compound: Knock-out studies
Annotation: completeness unknown, quality questionable.

Compounds
- youssoufene A1: SMILES C/C=C/C=C\C=C\C=C/C1=CC=CC=C1[C@@H](CC(=O)O)[C@@H]1C=C/C(=C\CC(=O)O)[C@@H](/C=C\C=C\C=C/C=C/C)C1; database ids npatlas:NPA032222
- youssoufene B1: SMILES C/C=C/C=C\C=C\C=C/C1=CC=CC=C1/C=C/C(=O)O; database ids npatlas:NPA032223
- youssoufene B2: SMILES C/C=C/C=C/C=C/C=C\C1=CC=CC=C1/C=C/C(=O)O; database ids npatlas:NPA032224
- youssoufene B3: SMILES C/C=C/C=C\C=C\C=C/C1=CC=CC=C1/C=C/C=C\C(=O)O; database ids npatlas:NPA032225
- youssoufene B4: SMILES C/C=C/C=C/C=C/C=C\C1=CC=CC=C1/C=C/C=C/C(=O)O; database ids npatlas:NPA032226

Genes, in cluster order
- ysfA (QHB92588.1): YsfA. predicted role: biosynthetic, additional; domain order PP-binding
- ysfB (QHB92589.1): YsfB. predicted role: biosynthetic, additional; domain order PKS_KS(Iterative-KS)
- ysfC (QHB92590.1): YsfC. predicted role: biosynthetic, additional; domains t2fas
- ysfD (QHB92591.1): YsfD. predicted role: biosynthetic; domain order PKS_KS(Iterative-KS)
- ysfE (QHB92592.1): YsfE. predicted role: biosynthetic, additional; domains ketoacyl-synt
- ysfF (QHB92593.1): YsfF. predicted role: biosynthetic, additional; domains Abhydrolase_6
- ysfG (QHB92594.1): YsfG
- ysfH (QHB92595.1): YsfH. predicted role: biosynthetic, additional; domain order PKS_KR
- ysfI (QHB92596.1): YsfI. predicted role: biosynthetic, additional
- ysfJ (QHB92597.1): YsfJ. predicted role: biosynthetic, additional; domain order PKS_KS(Iterative-KS)
- ysfK (QHB92598.1): YsfK. predicted role: biosynthetic, additional; domains ketoacyl-synt
- ysfL (QHB92599.1): YsfL. predicted role: biosynthetic, additional; domains Abhydrolase_6
- ysfM (QHB92600.1): YsfM. predicted role: transport
- ysfN (QHB92601.1): YsfN. predicted role: biosynthetic, additional; domain order PKS_AT
- ysfO (QHB92602.1): YsfO. predicted role: biosynthetic, additional
- ysfP (QHB92603.1): YsfP. predicted role: biosynthetic, additional; domains ATP-grasp
- ysfQ (QHB92604.1): YsfQ

References: PMID 31891272, doi:10.1021/acs.orglett.9b04559